MNXR193258: reaction in the MetaNetX namespace

Reaction: tuberculostearic acid (MNXM1106997) + NADP(+) (MNXM5) = H(+) (MNXM1) + 10-methylene-octadecanoic acid (MNXM24045) + NADPH (MNXM738702)
Mass and charge balanced.
Compounds:
- tuberculostearic acid (MNXM1106997; chebi:68565), C19H38O2, charge 0, SMILES CCCCCCCCC(C)CCCCCCCCC(=O)O
- NADP(+) (MNXM5; chebi:58349), C21H25N7O17P3, charge -3, SMILES NC(=O)C1=CC=C[N+]([C@@H]2O[C@H](COP(=O)([O-])OP(=O)([O-])OC[C@H]3O[C@@H](N4C=NC5=C4N=CN=C5N)[C@H](OP(=O)([O-])[O-])[C@@H]3O)[C@@H](O)[C@H]2O)=C1
- H(+) (MNXM1; mnx:PROTON), H, charge 1, SMILES [H+]
- 10-methylene-octadecanoic acid (MNXM24045; chebi:196582), C19H36O2, charge 0, SMILES C=C(CCCCCCCC)CCCCCCCCC(=O)O
- NADPH (MNXM738702; chebi:57783), C21H26N7O17P3, charge -4, SMILES NC(=O)C1=CN([C@@H]2O[C@H](COP(=O)([O-])OP(=O)([O-])OC[C@H]3O[C@@H](N4C=NC5=C4N=CN=C5N)[C@H](OP(=O)([O-])[O-])[C@@H]3O)[C@@H](O)[C@H]2O)C=CC1
EC numbers: 1.3.1

The same reaction in each source database:
- MetaCyc RXN-21609: 10-methylstearate + NADP+ <= 10-methylideneoctadecanoate + NADPH + H+
